Reaction: pentadecanoate (MNXM12597) + NADPH (MNXM738702) = NADP(+) (MNXM5) + (11R)-dihydroartemisinic aldehyde (MNXM9378) + H2O (WATER)
Not balanced or not checked.

The same reaction in each source database:
- ModelSEED: H2O + NADP + 4 H+ + (11R)-dihydroartemisinic aldehyde = NADPH + Pentadecylic acid

Names: aldehyde dehydrogenase [NAD(P)+]; ALDEHYDE-DEHYDROGENASE-NADORNOP+-RXN.c.metaexp.CPD-7558_CPD-8462_NADP_NADPH; ALDH; aldehyde:NAD(P)+ oxidoreductase; aldehyde dehydrogenase [NAD(P)(+)]
EC numbers: 1.2.1.5 (aldehyde dehydrogenase [NAD(P)(+)])
Source identifiers: ModelSEED rxn36512
MetaNetX MNXR181827
